DEET
Culex quinquefasciatus, Comparative Toxicogenomics Database, MeSH D003671

Interactions in context:
- DEET results in increased activity of [OR136 protein binds to ORCO protein] (PMID 25349401)
- OR136 mRNA affects the susceptibility to DEET (PMID 25349401)

Effects on cell and tissue processes:
- DEET results in increased olfactory behavior (PMID 24167245)
- DEET results in increased positive regulation of negative chemotaxis (PMID 24167245)
